Equation: (2R)-2-hydroxy-4-(methylsulfanyl)butanoate + NAD(+) = 4-methylsulfanyl-2-oxobutanoate + NADH + H(+)
Participants:
- (2R)-2-hydroxy-4-(methylsulfanyl)butanoate: CHEBI:155852; formula C5H9O3S, charge -1; SMILES CSCC[C@@H](O)C(=O)[O-]
- NAD(+) [NAD(1−)]: CHEBI:57540; formula C21H26N7O14P2, charge -1; SMILES NC(=O)c1ccc[n+]([C@@H]2O[C@H](COP(=O)([O-])OP(=O)([O-])OC[C@H]3O[C@@H](n4cnc5c(N)ncnc54)[C@H](O)[C@@H]3O)[C@@H](O)[C@H]2O)c1
- 4-methylsulfanyl-2-oxobutanoate [4-methylthio-2-oxobutanoate]: CHEBI:16723; formula C5H7O3S, charge -1; SMILES CSCCC(=O)C(=O)[O-]
- NADH [NADH(2−)]: CHEBI:57945; formula C21H27N7O14P2, charge -2; SMILES NC(=O)C1=CN([C@@H]2O[C@H](COP(=O)([O-])OP(=O)([O-])OC[C@H]3O[C@@H](n4cnc5c(N)ncnc54)[C@H](O)[C@@H]3O)[C@@H](O)[C@H]2O)C=CC1
- H(+) [hydron]: CHEBI:15378; formula H, charge 1; SMILES [H+]
Reaction SMILES (left to right): CSCC[C@@H](O)C(=O)[O-].NC(=O)C1=CC=C[N+]([C@@H]2O[C@H](COP(=O)([O-])OP(=O)([O-])OC[C@H]3O[C@@H](N4C=NC5=C4N=CN=C5N)[C@H](O)[C@@H]3O)[C@@H](O)[C@H]2O)=C1>>CSCCC(=O)C(=O)[O-].NC(=O)C1=CN([C@@H]2O[C@H](COP(=O)([O-])OP(=O)([O-])OC[C@H]3O[C@@H](N4C=NC5=C4N=CN=C5N)[C@H](O)[C@@H]3O)[C@@H](O)[C@H]2O)C=CC1.[H+]
Status: approved, chemically balanced.
Specific form of: a (2R)-2-hydroxycarboxylate + NAD(+) = a 2-oxocarboxylate + NADH + H(+) (RHEA:35643)

Literature: PMID:12419229, PMID:17157814, PMID:24657618, PMID:27156192

Enzyme classification: EC 1.1.1.428, 4-methylthio 2-oxobutanoate reductase (NADH)
Gene Ontology function: GO:0140175 (2R)-2-hydroxyacid dehydrogenase (NAD+) activity
Cross-references: MetaCyc RXN-22708
Rhea entry RHEA:70327.
